MNXR145337: 3-deoxy-manno-octulosonate cytidylyltransferase

Reaction: CTP + 2 H(+) + 3-deoxy-alpha-D-manno-oct-2-ulosonate = diphosphate + CMP-3-deoxy-alpha-D-manno-octulosonic acid
Mass and charge balanced.
EC numbers: 2.7.7.38 (3-deoxy-manno-octulosonate cytidylyltransferase)

The same reaction in each source database:
- MetaCyc CPM-KDOSYNTH-RXN: 3-deoxy-alpha-D-manno-2-octulosonate + CTP => CMP-3-deoxy-beta-D-manno-octulosonate + diphosphate
